A pathway curated in 4 organisms.

Members:
- Adenylate-forming reductase cicB (EC 1.2.1.-), 1 protein
- Oxidoreductase cicC (EC 1.1.-.-), 1 protein
- O-methyltransferase cicE (EC 2.1.1.-), 1 protein
- Non-reducing polyketide synthase cicF (EC 2.3.1.-), 1 protein: 3 malonyl-CoA + acetyl-CoA + S-adenosyl-L-methionine + H(+) = 3-methylorsellinate + S-adenosyl-L-homocysteine + 3 CO2 + 4 CoA
- Cytochrome P450 monooxygenase cicH (EC 1.-.-.-), 1 protein
- Cytochrome P450 monooxygenase ifeB (EC 1.-.-.-), 1 protein: africanol + reduced [NADPH--hemoprotein reductase] + O2 = 4-hydroxyafricanol + oxidized [NADPH--hemoprotein reductase] + H2O + H(+); 4-hydroxyafricanol + reduced [NADPH--hemoprotein reductase] + O2 = 4-oxoafricanol + oxidized [NADPH--hemoprotein reductase] + 2 H2O + H(+)
- Cytochrome P450 monooxygenase ifeC (EC 1.-.-.-), 1 protein: 2-dehydroxy-2-en-4-oxoafricanol + 3 reduced [NADPH--hemoprotein reductase] + 3 O2 = ophiocerate + 3 oxidized [NADPH--hemoprotein reductase] + 4 H2O + 4 H(+)
- Prosolanapyrone synthase (EC 3.2.1.-), 1 protein
- O-methyltransferase sol2 (EC 2.1.1.-), 1 protein
- Short chain dehydrogenase sol3 (EC 1.1.1.-), 1 protein
- Bifunctional solanapyrone synthase (EC 1.1.3.42, 5.5.1.20), 1 protein: prosolanapyrone II + O2 = prosolanapyrone III + H2O2; prosolanapyrone III = (-)-solanapyrone A; prosolanapyrone III = solanapyrone D
- Cytochrome P450 monooxygenase sol6 (EC 1.-.-.-), 1 protein
- Nonribosomal peptide synthetase TES (EC 6.3.2.-), 1 protein
- Cytochrome P450 monooxygenase TES1 (EC 1.-.-.-), 1 protein

Pathway: Phytotoxin biosynthesis.
